Organism: Homo sapiens
Source: miRTarBase
Content: experimentally tested microRNA to target interactions; genes are those of the organism named

Weak evidence from HITS-CLIP, PMID 19536157 (3):
HOXB8 KLHL42 SNRK

Weak evidence from HITS-CLIP, PMID 23313552 (5):
CNBP, CTNNBIP1, NEGR1, SEC31A, ZBTB44

Weak evidence from HITS-CLIP, PMID 23824327 (14):
ACAP2, ARPC1B, CCNF, DNTTIP2, ETV6, KRABD3, NOL10, NUDT3, POLR2D, PPIC, PRIM1, SLC19A1, SLC35H1, STRIP2

Weak evidence from HITS-CLIP, PMID 27418678 (3):
- ACTC1 (actin alpha cardiac muscle 1)
- SDK2 (sidekick cell adhesion molecule 2)
- SON (SON DNA and RNA binding protein)

Weak evidence from PAR-CLIP, PMID 20371350 (12):
- CCDC80 (coiled-coil domain containing 80)
- DCAF8 (DDB1 and CUL4 associated factor 8)
- FEM1C (fem-1 homolog C)
- GLO1 (glyoxalase I)
- KIAA0408 (KIAA0408)
- KLHL11 (kelch like family member 11)
- KLHL15 (kelch like family member 15)
- LYSMD3 (LysM domain containing 3)
- NAMPT (nicotinamide phosphoribosyltransferase)
- RASEF (RAS and EF-hand domain containing)
- SLC71A1 (solute carrier family 71 member 1)
- SRSF6 (serine and arginine rich splicing factor 6)

Weak evidence from PAR-CLIP, PMID 21572407 (19):
- EPM2AIP1 (EPM2A interacting protein 1)
- FNDC3B (fibronectin type III domain containing 3B)
- FRS2 (fibroblast growth factor receptor substrate 2)
- GABPA (GA binding protein transcription factor subunit alpha)
- KLF6 (KLF transcription factor 6)
- MKX (mohawk homeobox)
- MOSMO (modulator of smoothened)
- PAG1 (phosphoprotein membrane anchor with glycosphingolipid microdomains 1)
- PDE4D (phosphodiesterase 4D)
- RCC2 (regulator of chromosome condensation 2)
- RNF138 (ring finger protein 138)
- SGO1 (shugoshin 1)
- SLC16A14 (solute carrier family 16 member 14)
- SNAP47 (synaptosome associated protein 47)
- SPCS3 (signal peptidase complex subunit 3)
- TBX18 (T-box transcription factor 18)
- UBE2Z (ubiquitin conjugating enzyme E2 Z)
- UCK2 (uridine-cytidine kinase 2)
- YTHDF1 (YTH N6-methyladenosine RNA binding protein F1)

Weak evidence from PAR-CLIP, PMID 22012620 (11):
USP44, TNFRSF10B, KIFC1, IRF2BP2, FOXP2, PHLPP1, HECW1, PHC3, SDR16C5, PARM1, COLEC10

Weak evidence from PAR-CLIP, PMID 22100165 (4):
- PAIP1 (poly(A) binding protein interacting protein 1)
- ECE1 (endothelin converting enzyme 1)
- SNRPD1 (small nuclear ribonucleoprotein D1 polypeptide)
- SESTD1 (SEC14 and spectrin domain containing 1)

Weak evidence from PAR-CLIP, PMID 23446348 (16):
- PDPK1 (3-phosphoinositide dependent protein kinase 1)
- SEH1L (SEH1 like nucleoporin)
- EIF4H (eukaryotic translation initiation factor 4H)
- TTC9 (tetratricopeptide repeat domain 9)
- SUGT1 (SGT1 assembly cochaperone of MIS12 kinetochore complex)
- CREBL2 (cAMP responsive element binding protein like 2)
- GPR180 (G protein-coupled receptor 180)
- REST (RE1 silencing transcription factor)
- SLC25A32 (solute carrier family 25 member 32)
- PAGR1 (PAXIP1 associated glutamate rich protein 1)
- ZNF460 (zinc finger protein 460)
- RC3H1 (ring finger and CCCH-type domains 1)
- MTA3 (metastasis associated 1 family member 3)
- EIF4E (eukaryotic translation initiation factor 4E)
- ELOVL5 (ELOVL fatty acid elongase 5)
- ZNF566 (zinc finger protein 566)

Weak evidence from PAR-CLIP, PMID 23592263 (14):
ARF1, ATXN7L3, ATXN7L3B, BLOC1S2, COASY, F3, GTF2A1, INTU, OSBP, SLITRK4, SRP9, TAX1BP1, TDG, XPOT

Weak evidence from PAR-CLIP, PMID 24398324 (6):
- COXFA4P1 (COXFA4 pseudogene 1)
- CAPZA1 (capping actin protein of muscle Z-line subunit alpha 1)
- GCC2 (GRIP and coiled-coil domain containing 2)
- SMG1 (SMG1 nonsense mediated mRNA decay associated PI3K related kinase)
- FRK (fyn related Src family tyrosine kinase)
- ESR1 (estrogen receptor 1)

Weak evidence from PAR-CLIP, PMID 26701625 (1):
ZNF669

Weak evidence from PAR-CLIP, PMID 27292025 (4):
- NDUFAF3 (NADH:ubiquinone oxidoreductase complex assembly factor 3)
- LUC7L3 (LUC7 like 3 pre-mRNA splicing factor)
- GMPPB (GDP-mannose pyrophosphorylase B)
- DUSP18 (dual specificity phosphatase 18)

microRNA: hsa-miR-4422
